Selenium micronutrient network (part 2 of 2)
Homo sapiens pathway, WikiPathways WP15
Classified as: classic metabolic pathway; selenoamino acid metabolic pathway

- Morrow JD et al. (1996) The isoprostanes. Current knowledge and directions for future research. Biochem Pharmacol.. PMID 8534261
- Itabe H (2009) Oxidative modification of LDL: its pathological role in atherosclerosis. Clin Rev Allergy Immunol. PMID 18987785
- Yasutomi M et al. (2005) Erythromycin differentially inhibits lipopolysaccharide- or poly(I:C)-induced but not peptidoglycan-induced activation of human monocyte-derived dendritic cells. J Immunol. PMID 16339544
- Ho TC et al. (2008) 15-deoxy-Delta(12,14)-prostaglandin J2 induces vascular endothelial cell apoptosis through the sequential activation of MAPKS and p53. J Biol Chem. PMID 18718914
- Horrobin DF (1993) Fatty acid metabolism in health and disease: the role of delta-6-desaturase. Am J Clin Nutr. PMID 8386433
- Johnsen IB et al. (2006) Toll-like receptor 3 associates with c-Src tyrosine kinase on endosomes to initiate antiviral signaling. EMBO J. PMID 16858407
- Doo YC et al. (2005) Associations between C-reactive protein and circulating cell adhesion molecules in patients with unstable angina undergoing coronary intervention and their clinical implication. Clin Cardiol. PMID 15704532
- May JM et al. (1997) Reduction of dehydroascorbate to ascorbate by the selenoenzyme thioredoxin reductase. J Biol Chem. PMID 9278416
- Bütikofer P et al. (1993) Generation of phosphatidic acid during calcium-loading of human erythrocytes. Evidence for a phosphatidylcholine-hydrolyzing phospholipase D. Eur J Biochem. PMID 8386626
- Matsukura S et al. (2006) Synthetic double-stranded RNA induces multiple genes related to inflammation through Toll-like receptor 3 depending on NF-kappaB and/or IRF-3 in airway epithelial cells. Clin Exp Allergy. PMID 16911361
- Guzik TJ et al. (2003) Nitric oxide and superoxide in inflammation and immune regulation. J Physiol Pharmacol. PMID 14726604
- Pikuleva IA et al. (2001) Putative helix F contributes to regioselectivity of hydroxylation in mitochondrial cytochrome P450 27A1. Biochemistry. PMID 11412116
- Janciauskiene S et al. (1998) Inflammation, antichymotrypsin, and lipid metabolism: autogenic etiology of Alzheimer's disease. Bioessays. PMID 10048303
- Köhrle J et al. (2005) Selenium, the thyroid, and the endocrine system. Endocr Rev. PMID 16174820
- Evans P et al. (1999) Free radicals and hearing. Cause, consequence, and criteria. Ann N Y Acad Sci. PMID 10842581
- Selhub J. (1999) Homocysteine metabolism. Annu Rev Nutr. PMID 10448523
- Youssef D et al. (2008) Fructosamine--an underutilized tool in diabetes management: case report and literature review. Tenn Med. PMID 19024248
- Isseroff RR et al. (1987) Conversion of linoleic acid into arachidonic acid by cultured murine and human keratinocytes. J Lipid Res. PMID 2448410
- Esmon CT (2000) Does inflammation contribute to thrombotic events? Haemostasis. PMID 11251339
- Shimojo T et al. (1976) Sphingolipid base metabolism. Stereospecific uptake of proton in the enzymatic conversion of sphinganine 1-phosphate to ethanolamine 1-phosphate. J Biol Chem. PMID 932041
- Guzik TJ et al. (2003) Nitric oxide and superoxide in inflammation and immune regulation. J Physiol Pharmacol.. PMID 14726604
- Gao Y et al. (2004) Regulation of the selenoprotein SelS by glucose deprivation and endoplasmic reticulum stress - SelS is a novel glucose-regulated protein. FEBS Lett. PMID 15063746
- Baker CH et al. (1995) Molecular cloning of the human gene encoding lanosterol synthase from a liver cDNA library. Biochem Biophys Res Commun. PMID 7639730
- Olivier LM et al. (1999) Characterization of phosphomevalonate kinase: chromosomal localization, regulation, and subcellular targeting. J Lipid Res. PMID 10191291
- Lykidis A et al. (2001) Overexpression of a mammalian ethanolamine-specific kinase accelerates the CDP-ethanolamine pathway. J Biol Chem. PMID 11044454
- Penning TM et al. (2004) Structure-function of human 3 alpha-hydroxysteroid dehydrogenases: genes and proteins. Mol Cell Endocrinol. PMID 15026176
- Ye Y et al. (2004) A membrane protein complex mediates retro-translocation from the ER lumen into the cytosol. Nature. PMID 15215856
- Huijghebaert SM et al. (1986) Influence of the amino acid moiety on deconjugation of bile acid amidates by cholylglycine hydrolase or human fecal cultures. J Lipid Res. PMID 2876046
- Fernandes-Costa F: Metz J. (1982) Vitamin B12 binders (transcobalamins) in serum. Crit Rev Clin Lab Sci.. PMID 6295699
- Helgerud P et al. (1981) Acyl-CoA:cholesterol acyltransferase in human small intestine: its activity and some properties of the enzymic reaction. J Lipid Res. PMID 6113262
- Cipollone F et al. (2008) Cyclooxygenase and prostaglandin synthases in atherosclerosis: recent insights and future perspectives. Pharmacol Ther. PMID 18420277
- Zheng L et al. (2004) Apolipoprotein A-I is a selective target for myeloperoxidase-catalyzed oxidation and functional impairment in subjects with cardiovascular disease. J Clin Invest. PMID 15314690
- Lööf L et al. (1978) Enzymatic sulphation of bile salts in human liver. Biochim Biophys Acta. PMID 698243
- Liu YY et al. (1999) Expression of glucosylceramide synthase, converting ceramide to glucosylceramide, confers adriamycin resistance in human breast cancer cells. J Biol Chem. PMID 9873062
- Ahlberg J et al. (1979) Hepatic cholesterol metabolism in normo- and hyperlipidemic patients with cholesterol gallstones. J Lipid Res. PMID 374662
- Joensen AM et al. (2009) Dietary intake of total marine n-3 polyunsaturated fatty acids, eicosapentaenoic acid, docosahexaenoic acid and docosapentaenoic acid and the risk of acute coronary syndrome - a cohort study. Br J Nutr. PMID 19825219
- Ferré P (2004) The biology of peroxisome proliferator-activated receptors: relationship with lipid metabolism and insulin sensitivity. Diabetes. PMID 14749265
- Smith WL (2005) Cyclooxygenases, peroxide tone and the allure of fish oil. Curr Opin Cell Biol. PMID 15780594
- Cali JJ et al. (1991) Characterization of human sterol 27-hydroxylase. A mitochondrial cytochrome P-450 that catalyzes multiple oxidation reaction in bile acid biosynthesis. J Biol Chem. PMID 1708392
- Peters KL et al. (2002) IRF-3-dependent, NFkappa B- and JNK-independent activation of the 561 and IFN-beta genes in response to double-stranded RNA. Proc Natl Acad Sci U S A. PMID 11972054
- Finkelstein JD (1998) The metabolism of homocysteine: pathways and regulation. Eur J Pediatr. PMID 9587024
- Simmons DL et al. (2004) Cyclooxygenase isozymes: the biology of prostaglandin synthesis and inhibition. Pharmacol Rev. PMID 15317910
- Shigenaga MK et al. (1989) Urinary 8-hydroxy-2'-deoxyguanosine as a biological marker of in vivo oxidative DNA damage. Proc Natl Acad Sci U S A. PMID 2602371
- Goriely S et al. (2006) Interferon regulatory factor 3 is involved in Toll-like receptor 4 (TLR4)- and TLR3-induced IL-12p35 gene activation. Blood. PMID 16219795
- Nilsson A et al. (2006) Absorption and lipoprotein transport of sphingomyelin. J Lipid Res. PMID 16251722
- Lu B et al. (2006) Cloning and characterization of a cDNA encoding human cardiolipin synthase (hCLS1). J Lipid Res. PMID 16547353
- Needleman P et al. (1979) Triene prostaglandins: prostacyclin and thromboxane biosynthesis and unique biological properties. Proc Natl Acad Sci U S A. PMID 218223
- Lu C et al. (2006) Identification and characterization of selenoprotein K: an antioxidant in cardiomyocytes. FEBS Lett. PMID 16962588
- Kraveka JM et al. (2007) Involvement of dihydroceramide desaturase in cell cycle progression in human neuroblastoma cells. J Biol Chem. PMID 17283068
- Bailey JM et al. (1983) Characterization of 11-HETE and 15-HETE, together with prostacyclin, as major products of the cyclooxygenase pathway in cultured rat aorta smooth muscle cells. J Lipid Res. PMID 6418841
- Jackowski S et al. (2005) CTP: Phosphocholine cytidylyltransferase: paving the way from gene to membrane. J Biol Chem. PMID 15536089
- Hussein O et al. (1997) Dietary selenium increases cellular glutathione peroxidase activity and reduces the enhanced susceptibility to lipid peroxidation of plasma and low-density lipoprotein in kidney transplant recipients. Transplantation. PMID 9075838
- Videla LA et al. (2006) Insulin resistance and oxidative stress interdependency in non-alcoholic fatty liver disease. Trends Mol Med. PMID 17049925
- Scheurig AC et al. (2008) Association between the intake of vitamins and trace elements from supplements and C-reactive protein: results of the MONICA/KORA Augsburg study. Eur J Clin Nutr. PMID 17311055
- Serhan CN (1997) Lipoxins and novel aspirin-triggered 15-epi-lipoxins (ATL): a jungle of cell-cell interactions or a therapeutic opportunity? Prostaglandins. PMID 9112289
- Johnson J et al. (2007) Protein kinase Calpha is involved in interferon regulatory factor 3 activation and type I interferon-beta synthesis. J Biol Chem. PMID 17296604
- Huwyler J et al. (1991) Transformation of 5-hydroperoxyeicosatetraenoic acid into dihydroxy- and cysteinyl-leukotrienes by rat hepatocytes: effects of glutathione. Mol Pharmacol. PMID 1848655
- Holleran WM et al. . PMID 2246616
- van der Westhuyzen DR et al. (2005) Serum amyloid A promotes cholesterol efflux mediated by scavenger receptor B-I. J Biol Chem. PMID 16120612
- Kimura M et al. (1983) Purification and characterization of amino-acid N-choloyltransferase from human liver. Hoppe Seylers Z Physiol Chem. PMID 6884990
- Magni G et al. (2004) Enzymology of NAD+ homeostasis in man. Cell Mol Life Sci. PMID 14704851
- Nakamura MT et al. (2004) Structure, function, and dietary regulation of delta6, delta5, and delta9 desaturases. Annu Rev Nutr. PMID 15189125
- Chatterjee S et al. (1987) UDPgalactose:glucosylceramide beta 1----4-galactosyltransferase activity in human proximal tubular cells from normal and familial hypercholesterolemic homozygotes. Biochim Biophys Acta. PMID 3099851
- Denis D et al. (1982) Synthesis and biological activities of leukotriene F4 and leukotriene F4 sulfone Prostaglandins.. PMID 6300970
- Sandrine A et al. (2009) Selenoproteins and protection against oxidative stress: selenoprotein N as a novel player at the crossroads of redox signalling and calcium homeostasis. Antioxid Redox Signal. PMID 19769461
- Lavie CJ et al. (2009) Omega-3 polyunsaturated fatty acids and cardiovascular diseases. J Am Coll Cardiol. PMID 19660687
- Singh S et al. (2007) Properties of an unusual heme cofactor in PLP-dependent cystathionine beta-synthase. Nat Prod Rep. PMID 17534535
- Becker BF (1993) Towards the physiological function of uric acid. Free Radic Biol Med. PMID 8325534
- Nitahara Y et al. (1999) Purification and characterization of rat sterol 14-demethylase P450 (CYP51) expressed in Escherichia coli. J Biochem. PMID 10544287
- Chen D et al. (2006) Identification and functional characterization of hCLS1, a human cardiolipin synthase localized in mitochondria. Biochem J. PMID 16716149
- Lund EG et al. (1998) cDNA cloning of mouse and human cholesterol 25-hydroxylases, polytopic membrane proteins that synthesize a potent oxysterol regulator of lipid metabolism. J Biol Chem. PMID 9852097
- Arbogast S et al. (2009) Oxidative stress in SEPN1-related myopathy: from pathophysiology to treatment. Ann Neurol. PMID 19557870
- Reilly IA et al. (1987) Inhibition of thromboxane formation in vivo and ex vivo: implications for therapy with platelet inhibitory drugs. Blood. PMID 3790723
- Franken PA et al. (1992) Purification and characterization of a mutant human platelet phospholipase A2 expressed in Escherichia coli. Cleavage of a fusion protein with cyanogen bromide. Eur J Biochem. PMID 1730245
- Okuma M et al. (1973) Enzymic studies on phosphatidic acid synthesis in human platelets. Blood. PMID 4690137
- Abate A et al. (2000) Synergistic inhibition of cyclooxygenase-2 expression by vitamin E and aspirin. Free Radic Biol Med. PMID 11121721
- Whanger PD (2000) Selenoprotein W: a review. Cell Mol Life Sci. PMID 11215511
- MacDonald IA et al. (1982) Formation of ursodeoxycholic acid from chenodeoxycholic acid by a 7 beta-hydroxysteroid dehydrogenase-elaborating Eubacterium aerofaciens strain cocultured with 7 alpha-hydroxysteroid dehydrogenase-elaborating organisms. Appl Environ Microbiol. PMID 6758698
- Minkes M et al. (1977) Cyclic adenosine 3',5'-monophosphate inhibits the availability of arachidonate to prostaglandin synthetase in human platelet suspensions. J Clin Invest. PMID 190267
- Schafer BL et al. (1992) Molecular cloning of human mevalonate kinase and identification of a missense mutation in the genetic disease mevalonic aciduria. J Biol Chem. PMID 1377680
- Agaugué S et al. (2006) 1-Methyl-tryptophan can interfere with TLR signaling in dendritic cells independently of IDO activity. J Immunol. PMID 16887964
- Witkowska AM et al. (2003) A study on soluble intercellular adhesion molecule-1 and selenium in patients with rheumatoid arthritis complicated by vasculitis. Clin Rheumatol. PMID 14677018
- Herbert V (1988) Vitamin B-12: plant sources, requirements, and assay. Am J Clin Nutr. PMID 3046314
- Powis G et al. (2001) Properties and biological activities of thioredoxins. Annu Rev Pharmacol Toxicol. PMID 11264458
- Mancini JA et al. (1993) 5-lipoxygenase-activating protein is an arachidonate binding protein. FEBS Lett. PMID 8440384
- Hesse-Bähr K et al. (2000) The influence of the cytokines Il-1beta and INFgamma on the expression of selenoproteins in the human hepatocarcinoma cell line HepG2. Biofactors. PMID 10705969
- Klebanoff SJ (2005) Myeloperoxidase: friend and foe. J Leukoc Biol. PMID 15689384
- Smith WL et al. (2001) Why there are two cyclooxygenase isozymes. J Clin Invest. PMID 11413152
- Hoey L et al. (2009) Studies of biomarker responses to intervention with riboflavin: a systematic review. Am J Clin Nutr. PMID 19403631
- Kamagate A et al. (2008) FoxO1 integrates insulin signaling to VLDL production. Cell Cycle. PMID 18927507
- Steinbrenner H et al. (2009) Protection against reactive oxygen species by selenoproteins. Biochim Biophys Acta. PMID 19268692
- Kalpakcioglu B et al. (2008) The interrelation of glutathione reductase, catalase, glutathione peroxidase, superoxide dismutase, and glucose-6-phosphate in the pathogenesis of rheumatoid arthritis. Clin Rheumatol. PMID 17912575
- Hammarström S (1983) Leukotrienes. Annu Rev Biochem. PMID 6311078
- Clifton PM et al. (1985) Effects of serum amyloid A protein (SAA) on composition, size, and density of high density lipoproteins in subjects with myocardial infarction. J Lipid Res. PMID 4086942
- Hosaka K et al. (1992) Cloning of a human choline kinase cDNA by complementation of the yeast cki mutation. FEBS Lett. PMID 1618328
- Eberhardt C et al. (1997) Human lysophosphatidic acid acyltransferase. cDNA cloning, expression, and localization to chromosome 9q34.3. J Biol Chem. PMID 9242711
- Saavedra WF et al. (2002) Imbalance between xanthine oxidase and nitric oxide synthase signaling pathways underlies mechanoenergetic uncoupling in the failing heart. Circ Res. PMID 11861418
- Bierbach H (1980) Studies on long chain fatty acid:CoA ligase from human small intestine. Gut. PMID 7429333
- Traber MG (2007) Vitamin E regulatory mechanisms. Annu Rev Nutr. PMID 17439363
- Banning A et al. (2008) GPx2 counteracts PGE2 production by dampening COX-2 and mPGES-1 expression in human colon cancer cells. Antioxid Redox Signal. PMID 18479189
- Heirman I et al. (2006) Blocking tumor cell eicosanoid synthesis by GP x 4 impedes tumor growth and malignancy. Free Radic Biol Med. PMID 16413410
- Marnett LJ (1999) Lipid peroxidation-DNA damage by malondialdehyde. Mutat Res. PMID 10064852
- Houssa B et al. (1997) Cloning of a novel human diacylglycerol kinase (DGKtheta) containing three cysteine-rich domains, a proline-rich region, and a pleckstrin homology domain with an overlapping Ras-associating domain. J Biol Chem. PMID 9099683
- Lewis GF et al. (2005) New insights into the regulation of HDL metabolism and reverse cholesterol transport. Circ Res. PMID 15976321
- Cheng JB et al. (2003) Molecular genetics of 3beta-hydroxy-Delta5-C27-steroid oxidoreductase deficiency in 16 patients with loss of bile acid synthesis and liver disease. J Clin Endocrinol Metab. PMID 12679481
- Bandarian V et al. (2002) Domain alternation switches B(12)-dependent methionine synthase to the activation conformation. Nat Struct Biol.. PMID 11731805
- Karpe F et al. (2007) Removal of triacylglycerols from chylomicrons and VLDL by capillary beds: the basis of lipoprotein remnant formation. Biochem Soc Trans. PMID 17511631
- Peters-Golden M et al. (2003) 5-lipoxygenase and FLAP. Prostaglandins Leukot Essent Fatty Acids. PMID 12895592
- Salem N Jr et al. (1999) In vivo conversion of linoleic acid to arachidonic acid in human adults. Prostaglandins Leukot Essent Fatty Acids. PMID 10471130
- Shen W et al. (2008) Inhibition of TLR activation and up-regulation of IL-1R-associated kinase-M expression by exogenous gangliosides. J Immunol. PMID 18354163
- Abello N et al. (2009) Protein tyrosine nitration: selectivity, physicochemical and biological consequences, denitration, and proteomics methods for the identification of tyrosine-nitrated proteins. J Proteome Res. PMID 19415921
- Maccarrone M et al. (2001) Vitamin E suppresses 5-lipoxygenase-mediated oxidative stress in peripheral blood mononuclear cells of hemodialysis patients regardless of administration route. Am J Kidney Dis. PMID 11325678
- Wang LH et al. (2002) Thromboxane synthase: structure and function of protein and gene. Prostaglandins Other Lipid Mediat. PMID 12432933
- Kimura T et al. (2005) Simultaneous determination of unbound thyroid hormones in human plasma using high performance frontal analysis with electrochemical detection. J Pharm Biomed Anal. PMID 15925209
- Deo AK et al. (2008) Identification of human hepatic cytochrome p450 enzymes involved in the biotransformation of cholic and chenodeoxycholic acid. Drug Metab Dispos. PMID 18583509
- Hoey L et al. (2009) Studies of biomarker responses to intervention with vitamin B-12: a systematic review of randomized controlled trials. Am J Clin Nutr. PMID 19403638
- Bohnenkamp HR et al. (2007) Synergism of Toll-like receptor-induced interleukin-12p70 secretion by monocyte-derived dendritic cells is mediated through p38 MAPK and lowers the threshold of T-helper cell type 1 responses. Cell Immunol. PMID 17927969
- Semnani RT et al. (2008) Inhibition of TLR3 and TLR4 function and expression in human dendritic cells by helminth parasites. Blood. PMID 18541719
- Lijnen HR (2001) Elements of the fibrinolytic system. Ann N Y Acad Sci. PMID 11460480
- Panee J et al. (2007) Selenoprotein H is a redox-sensing high mobility group family DNA-binding protein that up-regulates genes involved in glutathione synthesis and phase II detoxification. J Biol Chem. PMID 17526492
- Weisel JW (2005) Fibrinogen and fibrin. Adv Protein Chem. PMID 15837518
- Araya Z et al. (1999) 6alpha-hydroxylation of taurochenodeoxycholic acid and lithocholic acid by CYP3A4 in human liver microsomes. Biochim Biophys Acta. PMID 10216279
- Molnár I et al. (2002) Inhibition of type 2,5'-deiodinase by tumor necrosis factor alpha, interleukin-6 and interferon gamma in human thyroid tissue. Immunol Lett. PMID 11716958
- Ferguson AD et al. (2006) NMR structures of the selenoproteins Sep15 and SelM reveal redox activity of a new thioredoxin-like family. J Biol Chem. PMID 16319061
- Wu C et al. (2009) Should D-dimer testing be used to predict the risk of recurrence after discontinuation of anticoagulant therapy for a first unprovoked episode of venous thromboembolism? Pol Arch Med Wewn. PMID 19413181
- Erickson SK et al. (1981) Cholesterol 7 alpha-hydroxylase from human liver: partial purification and reconstruction into defined phospholipid-cholesterol vesicles. J Lipid Res. PMID 7288293
- Molnar J et al. (2008) Serum selenium concentrations correlate significantly with inflammatory biomarker high-sensitive CRP levels in Hungarian gestational diabetic and healthy pregnant women at mid-pregnancy. Biol Trace Elem Res. PMID 17960332
- Schnedl WJ et al. . PMID 11307174
- Laden BP et al. (2000) Cloning, heterologous expression, and enzymological characterization of human squalene monooxygenase. Arch Biochem Biophys. PMID 10666321
- Wu D et al. (1998) Age-associated increase in PGE2 synthesis and COX activity in murine macrophages is reversed by vitamin E. Am J Physiol. PMID 9730949
- Yamaoka S et al. (2004) Expression cloning of a human cDNA restoring sphingomyelin synthesis and cell growth in sphingomyelin synthase-defective lymphoid cells. J Biol Chem. PMID 14976195
- Guimarães MJ et al. (1996) Identification of a novel selD homolog from eukaryotes, bacteria, and archaea: is there an autoregulatory mechanism in selenocysteine metabolism? Proc Natl Acad Sci U S A. PMID 8986768
- Schaap D et al. (1990) Purification, cDNA-cloning and expression of human diacylglycerol kinase. FEBS Lett. PMID 2175712
- Kovacs E (2005) The serum levels of soluble intercellular adhesion molecule-1 (sICAM-1) and soluble gp130 (sgp130) in different tumour stages. Correlation between the two parameters in progression of malignancy. Biomed Pharmacother. PMID 16202558
- Tomohiro S et al. (2008) Purification and characterization of human phosphatidylserine synthase 1 and 2. Biochem J. PMID 19014349
- Dubois RN et al. (1998) Cyclooxygenase in biology and disease. FASEB J. PMID 9737710
- Imai H et al. (1998) Suppression of leukotriene formation in RBL-2H3 cells that overexpressed phospholipid hydroperoxide glutathione peroxidase. J Biol Chem. PMID 9442035
- Ben Jilani KE et al. (2007) Overexpression of selenoprotein H reduces Ht22 neuronal cell death after UVB irradiation by preventing superoxide formation. Int J Biol Sci. PMID 17389926
- Verrax J et al. (2008) The controversial place of vitamin C in cancer treatment. Biochem Pharmacol. PMID 18938145
- Chen Y et al. (1998) Expression and characterization of human group V phospholipase A2. Biochim Biophys Acta. PMID 9767110
- Guan ZZ et al. (1999) Activity of phosphatidylethanolamine-N-methyltransferase in brain affected by Alzheimer's disease. Neurochem Int. PMID 10100195
- Cuebas DA et al. (2002) The role of alpha-methylacyl-CoA racemase in bile acid synthesis. Biochem J. PMID 11964182
- Ho AW et al. (2008) Tumor necrosis factor-alpha up-regulates the expression of CCL2 and adhesion molecules of human proximal tubular epithelial cells through MAPK signaling pathways. Immunobiology. PMID 18656701
- Inoue T et al. (2003) Mechanism of metal activation of human hematopoietic prostaglandin D synthase. Nat Struct Biol. PMID 12627223
- Setty BN et al. (1985) Formation of 11-hydroxyeicosatetraenoic acid and 15-hydroxyeicosatetraenoic acid in human umbilical arteries is catalyzed by cyclooxygenase. Biochim Biophys Acta. PMID 3918580
- Bates CJ et al. (2002) Selenium status and its correlates in a British national diet and nutrition survey: people aged 65 years and over. J Trace Elem Med Biol. PMID 11878747
- Correa-Cerro LS et al. (2005) 3beta-hydroxysterol Delta7-reductase and the Smith-Lemli-Opitz syndrome. Mol Genet Metab. PMID 15670717
- Hink HU et al. (2002) Peroxidase properties of extracellular superoxide dismutase: role of uric acid in modulating in vivo activity. Arterioscler Thromb Vasc Biol. PMID 12231557
- . PMID 8301225
- Galijasevic S et al. (2006) Myeloperoxidase metabolizes thiocyanate in a reaction driven by nitric oxide. Biochemistry. PMID 16430221
- Schäfer M et al. (2008) Oxidative stress in normal and impaired wound repair. Pharmacol Res. PMID 18617006
- Sala A et al. (1990) Leukotriene E4 elimination and metabolism in normal human subjects. J Biol Chem. PMID 2174886
- Bills TK et al. (1977) Selective release of archidonic acid from the phospholipids of human platelets in response to thrombin. J Clin Invest. PMID 874074
- Abu-Soud HM et al. (2000) Nitric oxide is a physiological substrate for mammalian peroxidases. J Biol Chem. PMID 11090610
- Papp LV et al. (2007) From selenium to selenoproteins: synthesis, identity, and their role in human health. Antioxid Redox Signal. PMID 17508906
- Miyazaki M et al. (2008) Impaired cytokine response in myeloid dendritic cells in chronic hepatitis C virus infection regardless of enhanced expression of Toll-like receptors and retinoic acid inducible gene-I. J Med Virol. PMID 18428149
- Hahn FM et al. (1996) Human isopentenyl diphosphate: dimethylallyl diphosphate isomerase: overproduction, purification, and characterization. Arch Biochem Biophys. PMID 8806705
- Grumolato L et al. (2008) Selenoprotein T is a PACAP-regulated gene involved in intracellular Ca2+ mobilization and neuroendocrine secretion. FASEB J. PMID 18198219
- Draus E et al. (1990) Isolation and characterization of the human liver ethanolamine kinase. Biochim Biophys Acta. PMID 2167130
- Jakobsson A et al. (2006) Fatty acid elongases in mammals: their regulation and roles in metabolism. Prog Lipid Res. PMID 16564093
- McCay PB (1985) Vitamin E: interactions with free radicals and ascorbate. Annu Rev Nutr. PMID 2992548
- Whitaker MO et al. (1979) Triene prostaglandins: prostaglandin D3 and icosapentaenoic acid as potential antithrombotic substances. Proc Natl Acad Sci U S A. PMID 230492
- Lee WH et al. (2008) Structure-activity relationships of human AKR-type oxidoreductases involved in bile acid synthesis: AKR1D1 and AKR1C4. Mol Cell Endocrinol. PMID 19013211
- Eklund CM (2009) Proinflammatory cytokines in CRP baseline regulation. Adv Clin Chem. PMID 19803417
- Murakami M et al. (2002) Prostaglandin E synthase. Prostaglandins Other Lipid Mediat. PMID 12432931
- Galton DJ (1968) Lipogenesis in human adipose tissue. J Lipid Res. PMID 5637427
- Waterham HR et al. (1998) Smith-Lemli-Opitz syndrome is caused by mutations in the 7-dehydrocholesterol reductase gene. Am J Hum Genet. PMID 9683613
- Johnson MR et al. (1989) Radioassay of bile acid coenzyme A:glycine/taurine: N-acyltransferase using an n-butanol solvent extraction procedure. Anal Biochem. PMID 2610352
- Izzo AA et al. (2009) Basal and Fasting/Refeeding-regulated Tissue Levels of Endogenous PPAR-alpha Ligands in Zucker Rats. Obesity (Silver Spring). PMID 19521349
- Spassieva S et al. (2006) Necessary role for the Lag1p motif in (dihydro)ceramide synthase activity. J Biol Chem. PMID 16951403
- Gustafsson J (1985) Bile acid synthesis during development. Mitochondrial 12 alpha-hydroxylation in human fetal liver. J Clin Invest. PMID 3919061
- Gladyshev VN et al. (1998) A new human selenium-containing protein. Purification, characterization, and cDNA sequence. J Biol Chem. PMID 9535873
- Bender DA (1982) Biochemistry of tryptophan in health and disease. Mol Aspects Med. PMID 6371429
- Bosschaerts T et al. (2008) Alternatively activated myeloid cells limit pathogenicity associated with African trypanosomiasis through the IL-10 inducible gene selenoprotein P. J Immunol. PMID 18424738
- Brigelius-Flohé R (2006) Glutathione peroxidases and redox-regulated transcription factors. Biol Chem. PMID 17081103
- Labunskyy VM et al. (2007) The Sep15 protein family: roles in disulfide bond formation and quality control in the endoplasmic reticulum. IUBMB Life. PMID 17365173
- Edmondson DE et al. (2001) The covalent FAD of monoamine oxidase: structural and functional role and mechanism of the flavinylation reaction. Antioxid Redox Signal. PMID 11761328
- Watanabe K (2002) Prostaglandin F synthase. Prostaglandins Other Lipid Mediat. PMID 12432932
- Moore SA et al. (1995) Docosahexaenoic acid synthesis in human skin fibroblasts involves peroxisomal retroconversion of tetracosahexaenoic acid. J Lipid Res. PMID 8656081
- Niwa Y et al. (1986) Phospholipid transmethylation and choline phosphotransferase in microsomal fraction of human diseased liver. J Hepatol. PMID 3013986
- Antonenkov VD et al. (1997) Substrate specificities of 3-oxoacyl-CoA thiolase A and sterol carrier protein 2/3-oxoacyl-CoA thiolase purified from normal rat liver peroxisomes. Sterol carrier protein 2/3-oxoacyl-CoA thiolase is involved in the metabolism of 2-methyl-branched fatty acids and bile acid intermediates. J Biol Chem. PMID 9325339
- Jiang LL et al. (1997) Physiological role of D-3-hydroxyacyl-CoA dehydratase/D-3-hydroxyacyl-CoA dehydrogenase bifunctional protein. J Biochem. PMID 9133619
- Malle E et al. (2006) Modification of low-density lipoprotein by myeloperoxidase-derived oxidants and reagent hypochlorous acid. Biochim Biophys Acta. PMID 16698314
- Schwarz M et al. (2000) The bile acid synthetic gene 3beta-hydroxy-Delta(5)-C(27)-steroid oxidoreductase is mutated in progressive intrahepatic cholestasis. J Clin Invest. PMID 11067870
- Faust JR et al. (1979) Squalene synthetase activity in human fibroblasts: regulation via the low density lipoprotein receptor. Proc Natl Acad Sci U S A. PMID 228272
- Li YC et al. (2008) Structures of prostacyclin synthase and its complexes with substrate analog and inhibitor reveal a ligand-specific heme conformation change. J Biol Chem. PMID 18032380
- Mamalakis G et al. (1998) Anxiety and adipose essential fatty acid precursors for prostaglandin E1 and E2. J Am Coll Nutr. PMID 9627909
- Shields DJ et al. (2003) Membrane topography of human phosphatidylethanolamine N-methyltransferase. J Biol Chem. PMID 12431977
- Denis D et al. (1982) Synthesis and biological activities of leukotriene F4 and leukotriene F4 sulfone. Prostaglandins.. PMID 6300970
- Al-Obaidi MK et al. (2000) Relationships between homocysteine, factor VIIa, and thrombin generation in acute coronary syndromes. Circulation. PMID 10653827
- Goetzl EJ et al. (1979) Generation of unique mono-hydroxy-eicosatetraenoic acids from arachidonic acid by human neutrophils. J Exp Med. PMID 458381
- Goldstein JL et al. (1973) Familial hypercholesterolemia: identification of a defect in the regulation of 3-hydroxy-3-methylglutaryl coenzyme A reductase activity associated with overproduction of cholesterol. Proc Natl Acad Sci U S A. PMID 4355366
- Shchedrina VA et al. (2009) Structure-function relationships, physiological roles and evolution of mammalian ER-resident selenoproteins. Antioxid Redox Signal. PMID 19747065
- Brigelius-Flohé R (1999) Tissue-specific functions of individual glutathione peroxidases. Free Radic Biol Med. PMID 10569628
- Kryukov GV et al. (2003) Characterization of mammalian selenoproteomes. Science. PMID 12775843
- Waterham HR et al. (2001) Mutations in the 3beta-hydroxysterol Delta24-reductase gene cause desmosterolosis, an autosomal recessive disorder of cholesterol biosynthesis. Am J Hum Genet. PMID 11519011
- Bowser PA et al. (1978) Sphingomyelinase in pig and human epidermis. J Invest Dermatol. PMID 25935
- Levin G et al. (2002) Differential metabolism of dihomo-gamma-linolenic acid and arachidonic acid by cyclo-oxygenase-1 and cyclo-oxygenase-2: implications for cellular synthesis of prostaglandin E1 and prostaglandin E2. Biochem J. PMID 11939906
- Ghosh J et al. (1998) Inhibition of arachidonate 5-lipoxygenase triggers massive apoptosis in human prostate cancer cells. Proc Natl Acad Sci U S A. PMID 9789062
- Baumruker T et al. (2005) The role of sphingosine and ceramide kinases in inflammatory responses. Immunol Lett. PMID 15585321
- Betsholtz IH et al. (1995) Cytochrome P450 CYP27-catalyzed oxidation of C27-steroid into C27-acid. J Steroid Biochem Mol Biol. PMID 7577714
- Zamocky M et al. (2008) Evolution of catalases from bacteria to humans. Antioxid Redox Signal. PMID 18498226
- Huerta C et al. (2009) Structure and mechanism of a eukaryotic FMN adenylyltransferase. J Mol Biol. PMID 19375431
- Neumann D et al. (2007) The death domain of IRAK-1: an oligomerization domain mediating interactions with MyD88, Tollip, IRAK-1, and IRAK-4. Biochem Biophys Res Commun. PMID 17276401
- Gautier G et al. (2005) A type I interferon autocrine-paracrine loop is involved in Toll-like receptor-induced interleukin-12p70 secretion by dendritic cells. J Exp Med. PMID 15851485
- Paz K et al. (1997) A molecular basis for insulin resistance. Elevated serine/threonine phosphorylation of IRS-1 and IRS-2 inhibits their binding to the juxtamembrane region of the insulin receptor and impairs their ability to undergo insulin-induced tyrosine phosphorylation. J Biol Chem. PMID 9368067
- Stoffel W et al. . PMID 4386961
- Karthikeyan S et al. (2003) Ligand binding-induced conformational changes in riboflavin kinase: structural basis for the ordered mechanism. Biochemistry. PMID 14580199
- Johnson KR et al. (2003) Role of human sphingosine-1-phosphate phosphatase 1 in the regulation of intra- and extracellular sphingosine-1-phosphate levels and cell viability. J Biol Chem. PMID 12815058
- Kwak SE et al. (2009) Pyridoxine 5'-phosphate oxidase, not pyridoxal kinase, involves in long-term potentiation induction in the rat dentate gyrus. Hippocampus. PMID 18680158
- Nava VE et al. (2000) Functional characterization of human sphingosine kinase-1. FEBS Lett. PMID 10802064
- Giera M et al. (2008) Lathosterol side chain amides: a new class of human lathosterol oxidase inhibitors. Steroids. PMID 18164739
- Bose R et al. (2000) Measurement of ceramide synthase activity. Methods Enzymol. PMID 10914032
- Proctor PH. (1996) Free radicals, uric acid, and human disease. Free Radic Biol Med.. PMID 8846925
- Yang P et al. (2004) Formation and antiproliferative effect of prostaglandin E(3) from eicosapentaenoic acid in human lung cancer cells. J Lipid Res. PMID 14993240
- Stoffel W et al. (1968) Metabolism of sphingosine bases. 8. Distribution, isolation and properties of D-3-oxosphinganine reductase. Stereospecificity of the NADPH-dependent reaction of 3-oxodihydrospingosine (2-amino-1-hydroxyoctadecane-3-one). Hoppe Seylers Z Physiol Chem. PMID 4387676
- Leonard S et al. (1986) Localization of the gene encoding 3-hydroxy-3-methylglutaryl-coenzyme A synthase to human chromosome 5. Proc Natl Acad Sci U S A. PMID 2870496
- Leung DW et al. (1998) Molecular cloning of two alternatively spliced forms of human phosphatidic acid phosphatase cDNAs that are differentially expressed in normal and tumor cells. DNA Cell Biol. PMID 9570154
- Hansel A et al. (2005) Heterogeneity and function of mammalian MSRs: enzymes for repair, protection and regulation. Biochim Biophys Acta. PMID 15680232
- Hasan UA et al. (2007) Cell proliferation and survival induced by Toll-like receptors is antagonized by type I IFNs. Proc Natl Acad Sci U S A. PMID 17463087
- Yamashita S et al. (1973) Acyl-donor specificities of partially purified 1-acylglycerophosphate acyltransferase, 2-acylglycerophosphate acyltransferase and 1-acylglycerophosphorylcholine acyltransferase from rat-liver microsomes. Eur J Biochem. PMID 4774123
- Momoi T et al. (1982) Substrate-specificities of acid and alkaline ceramidases in fibroblasts from patients with Farber disease and controls. Biochem J. PMID 6814427
- Engels F et al. (1998) Pharmacological inhibition of leukotriene actions. Pharm World Sci. PMID 9584338
- Aksoy E et al. (2005) Inhibition of phosphoinositide 3-kinase enhances TRIF-dependent NF-kappa B activation and IFN-beta synthesis downstream of Toll-like receptor 3 and 4. Eur J Immunol. PMID 15940673
- Taki T et al. (1981) Phospholipase D from rat brain. Methods Enzymol. PMID 7278682
- Bianco AC et al. (2006) Deiodinases: implications of the local control of thyroid hormone action. J Clin Invest. PMID 17016550
- Bleys J et al. (2007) Serum selenium and diabetes in U.S. adults. Diabetes Care. PMID 17392543
- Paul P et al. (1996) Purification and characterization of UDP-glucose:ceramide glucosyltransferase from rat liver Golgi membranes. J Biol Chem. PMID 8567691
- Ellis E et al. (1998) Bile acid synthesis in primary cultures of rat and human hepatocytes. Hepatology. PMID 9462665